Subunit: ITSN1
Organism: Homo sapiens

Complexes listed under this subunit:
- FCHSD2 x4, ITSN1 x4 [PDB; PDB:6gbu]
- ITSN1 x2 [PDB; PDB:6h5t, PDB:4iim, PDB:5hzi, PDB:5hzj]